Reaction: 1,2-Diacyl-sn-glycerol(16:0/20:5(5Z,8Z,11Z,14Z,17Z)) (MNXM1091517) + Phosphatidylethanolamine(18:0/18:3(6Z,9Z,12Z)) (MNXM1093871) = Triacylglycerol (16:0/20:5(5Z,8Z,11Z,14Z,17Z)/18:3(6Z,9Z,12Z)) (MNXM1094182) + 1-octadecanoyl-sn-glycero-3-phosphoethanolamine (MNXM722840)
Not balanced or not checked.
Compounds:
- 1,2-Diacyl-sn-glycerol(16:0/20:5(5Z,8Z,11Z,14Z,17Z)) (MNXM1091517; biggM:12dgr160205n3)
- Phosphatidylethanolamine(18:0/18:3(6Z,9Z,12Z)) (MNXM1093871; biggM:pe180183n6)
- Triacylglycerol (16:0/20:5(5Z,8Z,11Z,14Z,17Z)/18:3(6Z,9Z,12Z)) (MNXM1094182; biggM:tag160205n3183n6)
- 1-octadecanoyl-sn-glycero-3-phosphoethanolamine (MNXM722840; chebi:75036), C23H48NO7P, charge 0, SMILES CCCCCCCCCCCCCCCCCC(=O)OC[C@@H](O)COP(=O)([O-])OCC[NH3+]

The same reaction in each source database:
- BiGG: 1-Acyl-sn-glycero-3-phosphoethanolamine (n-C18:0) + Triacylglycerol (16:0/20:5(5Z,8Z,11Z,14Z,17Z)/18:3(6Z,9Z,12Z)) = 1,2-Diacyl-sn-glycerol(16:0/20:5(5Z,8Z,11Z,14Z,17Z)) + Phosphatidylethanolamine(18:0/18:3(6Z,9Z,12Z))

Names: Phospholipid: diacylglycerol acyltransferase (16:0/20:5(5Z,8Z,11Z,14Z,17Z)/18:3(6Z,9Z,12Z))

Source identifiers: BiGG PLDAGAT_PALM_EPA_GLNA_PE_12_c
MetaNetX MNXR161942
